RHEA:18789: D-glucosamine-6-phosphate 4-epimerase

Enzyme classification: EC 5.1.3.42, D-glucosamine-6-phosphate 4-epimerase
Equation: D-glucosamine 6-phosphate = D-galactosamine 6-phosphate
Left side:
- D-glucosamine 6-phosphate [2-ammonio-2-deoxy-D-glucopyranose 6-phosphate(1−)]: CHEBI:58725; formula C6H13NO8P, charge -1; SMILES [NH3+][C@H]1C(O)O[C@H](COP(=O)([O-])[O-])[C@@H](O)[C@@H]1O
Right side:
- D-galactosamine 6-phosphate [D-galactosamine 6-phosphate(1−)]: CHEBI:71674; formula C6H13NO8P, charge -1; SMILES [NH3+][C@H]1C(O)O[C@H](COP(=O)([O-])[O-])[C@H](O)[C@@H]1O
Reaction SMILES (left to right): [NH3+][C@H]1C(O)O[C@H](COP(=O)([O-])[O-])[C@@H](O)[C@@H]1O>>[NH3+][C@H]1C(O)O[C@H](COP(=O)([O-])[O-])[C@H](O)[C@@H]1O
Status: approved, chemically balanced.
Cross-references: MetaCyc RXN-19878

Enzymes curated in Swiss-Prot (3 proteins, 3 organisms):
- Sulfurisphaera tokodaii (strain DSM 16993 / JCM 10545 / NBRC 100140 / 7) (Sulfolobus tokodaii): STK_22450, D-glucosamine-6-phosphate 4-epimerase (Q96YC2; experimental; PMID:29507091)
- Saccharolobus solfataricus (strain ATCC 35092 / DSM 1617 / JCM 11322 / P2) (Sulfolobus solfataricus): SSO2281, D-glucosamine-6-phosphate 4-epimerase (Q97WE5; by similarity)
- Sulfolobus acidocaldarius (strain ATCC 33909 / DSM 639 / JCM 8929 / NBRC 15157 / NCIMB 11770): Saci_0151, D-glucosamine-6-phosphate 4-epimerase (Q4JCA7; by similarity)

Literature: PMID:29507091
